alpha-Kdo8N-(2->6)-lipid IVA (cpd35273) in ModelSEED biochemistry

formula C76H139N3O29P2, charge -4, mass 1620.884; SMILES CCCCCCCCCCC[C@@H](O)CC(=O)N[C@H]1[C@H](OC[C@H]2O[C@H](OP(=O)([O-])[O-])[C@H](NC(=O)C[C@H](O)CCCCCCCCCCC)[C@@H](OC(=O)C[C@H](O)CCCCCCCCCCC)[C@@H]2O)O[C@H](CO[C@]2(C(=O)[O-])C[C@@H](O)[C@@H](O)[C@@H]([C@H](O)C[NH3+])O2)[C@@H](OP(=O)([O-])[O-])[C@@H]1OC(=O)C[C@H](O)CCCCCCCCCCC; InChIKey IQKHBEQGCLYPKV-ACUQGRCXSA-J

MetaCyc CPD-18065

Formed in:
- Lipid IV(A) + CMP-8-amino-3,8-dideoxy-alpha-D-manno-octulosonate <=> CMP + H+ + alpha-Kdo8N-(2->6)-lipid IVA (rxn45144, EC 2.4.99.-)
Consumed in:
- ATP + alpha-Kdo8N-(2->6)-lipid IVA <=> ADP + H+ + 4-O-phospho-alpha-Kdo8N-(2->6)-lipid IVA (rxn47134, EC 2.7.1.166)